A drug

Properties
  Formula: C18H23N5O8P. Na
  Exact mass: 491.1182
  Mol weight: 491.37

Efficacy
  Anti-ulcerative (skin), Cardiotonic, Phosphodiesterase inhibitor

Pathways of the targets
  Calcium signaling pathway (hsa04020)
  cGMP-PKG signaling pathway (hsa04022)
  cAMP signaling pathway (hsa04024)
  Apelin signaling pathway (hsa04371)
  Insulin signaling pathway (hsa04910)
  Glucagon signaling pathway (hsa04922)
  Regulation of lipolysis in adipocytes (hsa04923)
  Aldosterone synthesis and secretion (hsa04925)

Interactions
  Drug interaction

Class
  Cardiovascular agent
  DG01703  Cardiotonic

Name of this drug: Bucladesine sodium (JAN)
KEGG drug D01238
Also called: Actosin (TN)

Classification
  Anatomical Therapeutic Chemical (ATC) classification > C CARDIOVASCULAR SYSTEM > C01 CARDIAC THERAPY > C01C CARDIAC STIMULANTS EXCL. CARDIAC GLYCOSIDES > C01CE Phosphodiesterase inhibitors > C01CE04 Bucladesine
  Therapeutic category of drugs in Japan > 2  Agents affecting individual organs > 21  Cardiovascular agents > 211  Cardiotonics > 2119  Others
  Therapeutic category of drugs in Japan > 2  Agents affecting individual organs > 26  Epidermides > 269  Miscellaneous > 2699  Others
  Drug groups > Cardiovascular agent > DG01703  Cardiotonic > DG00230  Bucladesine
  Target-based classification of drugs > Enzymes > Hydrolases (EC3) > Phosphodiesterases > PDE

Comment
  Cyclic AMP derivative
  Therapeutic category: 2119 2699
  ATC code: C01CE04
  Chemical structure group: DG00230
  Product (DG00230): D01238<JP>

Cross-references
  CAS: 16980-89-5
  PubChem: 7848301
  ChEBI: 31313
  LigandBox: D01238
  J-GLOBAL: J318.316E
